Network: Replacement of deficient IDS
KEGG network element N10013, Homo sapiens
Type: Drug target

[Definition]
Idursulfase,Idursulfase beta -> IDS*

[Steps]
1. Idursulfase,Idursulfase beta (Idursulfase (USAN/INN), Idursulfase beta (INN)) activates IDS*.

[Variants]
- 3423v1  IDS deficiency

[Perturbants]
- D04499  Idursulfase
- D11025  Idursulfase beta

[Genes]
- IDS; iduronate 2-sulfatase (GeneID 3423)
